Category: Unfertilized oocytes
Organism: Homo sapiens
Source: UniProt tissue, tissue

Members (2):
FCRL3, IZUMO1R